Possible Homo sapiens genes, matched automatically to the figure's text: MSMB, MMP7, KLK3, FGF10, CLDN11, MLPH, BIK, NKX3-1, TERT, MDM4, SKIL, HNF1B

Caption: A total of 78 unique genes contained or were located within 100 Kb of SNPs in high LD (r2>0.80). Gene-gene interactions were identified using the Ingenuity Pathway Analysis software. The most significant functional network demonstrating connectivity between genes was identified as having a potential function in Cancer, Cellular Growth and Proliferation, and Organismal Injury and Abnormalities. Gene products shaded in gray represent genes originating from the gene list.
Paper: In Silico Functional Pathway Annotation of 86 Established Prostate Cancer Risk Variants. Lenora W. M. Loo, et al. PLoS One. 2015;10(2):e0117873. PMC4320069, F3
Pathway figure: In Silico Functional Pathway Annotation of 86 Established Prostate Cancer Risk Variants
